oryzalexin C (cpd34067) in ModelSEED biochemistry

formula C20H28O2, charge 0, mass 300.44; SMILES C=C[C@@]1(C)C=C2C(=O)C[C@@H]3C(C)(C)C(=O)CC[C@@]3(C)[C@@H]2CC1; InChIKey IOCKHKBAJGJHFL-FCNFAXOHSA-N

MetaCyc CPD-16614

Formed in:
- NAD-P-OR-NOP + oryzalexin B <=> H+ + NADH-P-OR-NOP + oryzalexin C (rxn42680)
- Oryzalexin A + NAD-P-OR-NOP <=> H+ + NADH-P-OR-NOP + oryzalexin C (rxn48057)